MNXR119374: 1,3,7-trimethyl-5-hydroxyisourate hydrolase

Reaction: 3,6,8-trimethyl-2-oxo-4-hydroxy-4-carboxy-5-ureidoimidazoline (MNXM147375) + H(+) (MNXM1) = 1,3,7-trimethyl-5-hydroxyisourate (MNXM147662) + H2O (WATER)
Mass and charge balanced.
Compounds:
- 3,6,8-trimethyl-2-oxo-4-hydroxy-4-carboxy-5-ureidoimidazoline (MNXM147375; metacycM:CPD-16698), C8H11N4O5, charge -1, SMILES CNC(=O)N(C)C1=NC(=O)N(C)C1(O)C(=O)[O-]
- H(+) (MNXM1; mnx:PROTON), H, charge 1, SMILES [H+]
- 1,3,7-trimethyl-5-hydroxyisourate (MNXM147662; chebi:90885), C8H10N4O4, charge 0, SMILES CN1C(=O)N(C)C2=NC(=O)N(C)C2(O)C1=O
- H2O (WATER; mnx:WATER), H2O, charge 0, SMILES [H]O[H]
EC numbers: 3.5.2

The same reaction in each source database:
- MetaCyc RXN-15455 (1,3,7-trimethyl-5-hydroxyisourate hydrolase): 1,3,7-trimethyl-5-hydroxyisourate + H2O => 3,6,8-trimethyl-2-oxo-4-hydroxy-4-carboxy-5-ureidoimidazoline + H+
- ModelSEED rxn43653 (1,3,7-trimethyl-5-hydroxyisourate hydrolase): H2O + 1,3,7-trimethyl-5-hydroxyisourate = H+ + 3,6,8-trimethyl-2-oxo-4-hydroxy-4-carboxy-5-ureidoimidazoline
